Homeostatic plasticity at the Drosophila neuromuscular junction
Homeostatic plasticity at the Drosophila neuromuscular junction. C. Andrew Frank. Neuropharmacology. ;78:63-74. PMC3830618, F2

Refer to text and for additional details. Refer to for a simplified model. Dashed arrows represent speculative or likely signaling connections, based primarily on indirect supporting evidence.Genetic (GluRIIA deletion) or pharmacological (PhTx) inhibition of glutamate receptor function initiates retrograde signaling processes (RS - green) that result in increased presynaptic neurotransmitter release. Postsynaptic CaMKII, Crossveinless-c (Cv-c), Dystrophin (Dys), and Importin 13 (Imp13) all oppose retrograde signaling-induced increases in presynaptic quantal content. Downstream of GluRIIA subunit receptor loss, postsynaptic Target of Rapamycin (TOR) appears to initiate a translation-dependent retrograde signaling process through S6 kinase activation (S6K). Based on genetic and electrophysiological data, some retrograde signaling may operate through Bone Morphogenetic Protein (BMP) pathway members Glass Bottom Boat (Gbb) and Wishful Thinking (Wit), or the Eph receptor tyrosine kinase (or other unknown processes).Presynaptic proteins such as Eph/Ephexin and kinesin Khc-73 may act to potentiate presynaptic active zone (black T-bar) activity by regulating the localization or function of active zone molecules, such as CaV2-type calcium channels and the ELKS/CAST homolog, Bruchpilot (Brp). In parallel, Rab3 Interacting Molecule (RIM) and Rab3-GAP may coordinately enhance the size of the readily releasable pool of presynaptic vesicles (RRP) and also work in conjunction with members of the BLOC-1 (Dysbindin, Snapin) and SNARE (SNAP25) complexes to enhance vesicle release through SNARE-mediated fusion events.In the presynaptic nucleus, overall neuronal excitability is shaped in part by reciprocal regulation of expression of the shal and Shaker potassium channel-encoding genes. Transcription factors Mad and Gooseberry (Gsb), as well as the Survival of Motor Neuron 1 (Smn) protein, confer competence upon the neuron to undergo homeostatic increases in synaptic release. Additionally, the miR-310 microRNA cluster negatively regulates expression of the Khc-73 gene.

Text mining of the figure suggests these Homo sapiens genes: CDC42, SNAP25, HLA-DRB1
